Pathway figure: Role of proteinase-activated receptor-2 in anti-bacterial and immunomodulatory effects of interferon-γ on human neutrophils and monocytes.
Paper: Role of proteinase-activated receptor-2 in anti-bacterial and immunomodulatory effects of interferon-γ on human neutrophils and monocytes. Victoria M Shpacovitch, et al. Immunology. 2011 Jul;133(3):329-339. PMC3112342, F6
Candidate Homo sapiens genes, from OCR of the figure and alias matching: MAPK11, PIK3CG, TYK2, PIK3CD, MAPK14, MAPK13, JAK1, JAK2, PIK3CA, PIK3CB, JAK3, CCL2, PIK3R3, PIK3R4, PIK3R5, MAPK12, JTB, PIK3R6

Caption: Suggested signalling events involved in the effects induced by combined treatment with proteinase-activated receptor-2 activating peptide (PAR2-cAP) and interferon-γ (IFN-γ) on monocyte chemoattractant protein 1 (MCP-1) secretion by human neutrophils (a) and monocytes (b). Experiments with selective inhibitors of signalling molecules led us to suggest that the phosphoinositide 3 kinase–protein kinase δ (PI3K–PKCδ) axis plays a key role in changes of MCP-1 secretion induced by co-application of PAR2-cAP and IFN-γ in human neutrophils (a). However, the inhibition of the PI3K molecule in human monocytes just weakened the effect of combined PAR2-cAP and IFN-γ application on MCP-1 secretion. This indicates the involvement of the PI3K-independent pathway in the effect of PAR2-cAP and IFN-γ co-application on MCP-1 secretion by monocytes (b).
